Protein glycosylation in Mycolicibacterium smegmatis (strain ATCC 700084 / mc(2)155) (Mycobacterium smegmatis)

Class: Protein modification

Member: Polyprenol-phosphate-mannose--protein mannosyltransferase, gene MSMEG_5447, UniProt A0R3E8, EC 2.4.1.-
  Location: Cell membrane; Multi-pass membrane protein
  Function: Protein O-mannosyltransferase that catalyzes the transfer of a single mannose residue from a polyprenol phospho-mannosyl lipidic donor to the hydroxyl group of selected serine and threonine residues in acceptor proteins.
  Evidence for the pathway: experimental (PMID:23550160)
